MetaCyc pathway: heme a biosynthesis

5 reactions in ModelSEED biochemistry, ordered through shared intermediates.

1. rxn05120 | protoheme IX farnesyltransferase | H2O + Heme + Farnesyldiphosphate <=> PPi + hemeO | EC 2.5.1.-
2. rxn47876 | heme o biosynthesis | H2O + Heme + Farnesyldiphosphate <=> PPi + ferroheme o | EC 2.5.1.141
3. rxn46790 | unnamed reaction | O2 + Donor-H2 + ferroheme o <=> H2O + Acceptor + ferroheme i
4. rxn45037 | unnamed reaction | O2 + Donor-H2 + ferroheme i <=> H2O + Acceptor + hydroxyferroheme i
5. rxn44421 | unnamed reaction | hydroxyferroheme i <=> H2O + ferroheme a

Classes: Heme Biosynthesis; Porphyrin Compound Biosynthesis; Cofactor, Prosthetic Group, Electron Carrier, and Vitamin Biosynthesis